# Palmoxirate sodium (USAN)
KEGG drug D05342

Properties
* Formula: C17H31O3. 2H2O. Na
* Exact mass: 342.2382
* Mol weight: 342.45

Efficacy
* Antidiabetic

Comment
* Chemical structure group: DG02895

Cross-references
* CAS: 79069-97-9
* PubChem: 47207028
* LigandBox: D05342
